 IGVH mutations in chronic lymphocytic leukemia. (SBML model, repository sybila/biodivine-boolean-models) (part 2 of 2)

Publication: PMID 26088082

BACKGROUND: Chronic lymphocytic leukemia (CLL) is an incurable malignancy of mature B-lymphocytes, characterized as being a heterogeneous disease with variable clinical manifestation and survival. Mutational statuses of rearranged immunoglobulin heavy chain variable (IGVH) genes has been consider one of the most important prognostic factors in CLL, but despite of its proven value to predict the course of the disease, the regulatory programs and biological mechanisms responsible for the differences in clinical behavior are poorly understood. METHODS: In this study, (i) we performed differential gene expression analysis between the IGVH statuses using multiple and independent CLL cohorts in microarrays platforms, based on this information, (ii) we constructed a simplified protein-protein interaction (PPI) network and (iii) investigated its structure and critical genes. This provided the basis to (iv) develop a Boolean model, (v) infer biological regulatory mechanism and (vi) performed perturbation simulations in order to analyze the network in dynamic state. RESULTS: The result of topological analysis and the Boolean model showed that the transcriptional relationships of IGVH mutational status were determined by specific regulatory proteins (PTEN, FOS, EGR1, TNF, TGFBR3, IFGR2 and LPL). The dynamics of the network was controlled by attractors whose genes were involved in multiple and diverse signaling pathways, which may suggest a variety of mechanisms related with progression occurring over time in the disease. The overexpression of FOS and TNF fixed the fate of the system as they can activate important genes implicated in the regulation of process of adhesion, apoptosis, immune response, cell proliferation and other signaling pathways related with cancer. CONCLUSION: The differences in prognosis prediction of the IGVH mutational status are related with several regulatory hubs that determine the dynamic of the system.

- MGAT5: symbol S_71; initial 0; levels 0-1. Gene ID: 4249 Mannosyl (alpha-1,6-)-glycoprotein beta-1,6-N-acetyl-glucosaminyltransferase Gene: MGAT5 UniProt ID: Q09328 MGAT5 is a vitol enzyme in the regulation of biosynthesis of glycoprotein oligosaccharides and catalyzes the addition of N-acetylglucosamine to oligosaccharides.
- MYL9: symbol S_72; initial 0; levels 0-1. Myosin, light chain 9, regulatory Gene ID: 10398 Gene: MYL9 UniProt ID: P24844 The myosin regulatory subunit is important in regulating smooth muscle and nonmuscle cell contraction via phosphorylation.
- IGF1R: symbol S_73; initial 0; levels 0-1. Insulin-like growth factor 1 receptor Gene ID: 3480 Gene: IGF1R UniProt ID: P08069 IGF1R binds with high affinity to insulin-like growth factor 1 (IGF1) and with lower affinity to IGF2. IGF1 activates IGF1-stimulated downstream signaling cascade through its tyrosine-protein kinase activity.
- CD81: symbol S_74; initial 0; levels 0-1. CD81 molecule Gene ID: 975 CD81 forms a complex with Leu-13 protein that is possibly involved in signal transduction. Gene: CD81 UniProt ID: P60033
- RRM1: symbol S_75; initial 0; levels 0-1. Ribonucleotide reductase M1 Gene ID: 6240 Gene: RUNX1 UniProt ID: Q01196 RRM1 catalyzes the biosynthesis from ribonucleotides to the corresponding deoxyribonucleotides, thus providing the needed precursors for DNA synthesis.
- RFC5: symbol S_76; initial 0; levels 0-1. Replication factor C (activator 1) 5 Gene ID: 5985 Gene: RFC5 UniProt ID: P40937 Accessory proteins PCNA (proliferating cell nuclear antigen) and activator 1 are needed for the elongation of primed DNA by DNA polymerase delta and epsilon.
- CTSB: symbol S_77; initial 0; levels 0-1. Cathepsin B Gene ID: 1508 Gene: CTSB UniProt ID: P07858 CTSB is a thiol protease which is suspected to play a role in intracellular degradation and protein turnover.CTSB has also been implicated in tumor progression.
- APLP2: symbol S_78; initial 0; levels 0-1. UniProt ID: Q06481 Amyloid beta (A4) precursor-like protein 2 Gene ID: 334 Gene: APLP2 APLP2 is supected to play a role in regulating hemostasis.
- H2AFX: symbol S_79; initial 0; levels 0-1. H2A histone family, member X Gene ID: 3014 Gene: H2AFX UniProt ID: P16104 H2AFX is a variant of histone H2A, which replaces conventional H2A.
- FYN: symbol S_80; initial 0; levels 0-1. FYN oncogene related to SRC, FGR, and YES Gene ID: 2534 Gene: FYN UniProt ID: P06241 FYN aids in regulating intracellular calcium levels and has been suggested to control cell growth.
- MIF: symbol S_81; initial 0; levels 0-1. Macrophage migration inhibitory factor (glycosylation-inhibiting factor) UniProt ID: P14174 Gene ID: 4282 Gene: MIF MIF is a pro-inflammatory cytokine that aids the immune response against bacterial pathogens.
- PRF1: symbol S_82; initial 0; levels 0-1. Perforin 1 (pore forming protein) Gene ID: 5551 Gene: PRF1 UniProt ID: P14222 PRF1 contributes to cytolysis and apoptosis by binding to target cell membranes and forming pores. PRF1 performs this function in the presence of calcium.
- CSDA: symbol S_83; initial 0; levels 0-1. Cold shock domain protein A pseudogene 1 Gene ID: 8531 Gene: YBX3 UniProt ID: P16989 CSDA binds to the GM-CSF promoter and may act as a repressor.
- CD27: symbol S_84; initial 0; levels 0-1. CD27 molecule CD27 is a receptor for CD70/CD27L. Gene: CD27 UniProt ID: P26842 Gene ID: 939
- CUL5: symbol S_85; initial 0; levels 0-1. Cullin 5 Gene ID: 8065 Gene: CUL5 UniProt ID: Q93034 CUL5 is an integral part of the multiple SCF-like ECS E3 ubiquitin protein ligase complex. CUL5 acts as a scaffo ld protein that may contribute to ubiquitin-mediated proteasomal degradation by positioning the substrate and the ubiquitin- conjugating enzyme.
- ALOX5: symbol S_86; initial 0; levels 0-1. UniProt ID: P09917 Aarachidonate 5-lipoxygenase Gene ID: 240 Gene: ALOX5 ALOX5 initiates leukotriene biosynthesis and therefore is important in inflammatory processes.
- DPP4: symbol S_87; initial 0; levels 0-1. Dipeptidyl Peptidase IV (DPP-IV) Gene ID: 1803 Gene: DPP4 UniProt ID: P27487 DPP4 is a ubiquitous, membrane-bound protein that plays a role in metabolism, cancer growth, and cell adhesion.
- LGALS1: symbol S_88; initial 0; levels 0-1. Lectin, galactoside-binding, soluble, 1 Gene ID: 3956 Gene: LGALS1 UniProt ID: P09382 LGALS1 binds to beta- galactoside and an array pf cpmplex carbohydrates. LGALS1 inhibits CD45 protein phosphatase activity and possibly regulates apoptosis, cell proliferation, and cell differentiation.
- RPS6KA5: symbol S_89; initial 0; levels 0-1. Ribosomal protein S6 kinase polypeptide 5 Gene ID: 9252 Gene: RPS6KA5 UniProt ID: O75582 RPS6KA5 is a serine/theonine kinase that is needed for the stress-induced phosphorylation of transcription factors CREB and ATF1. RPS6KA5 also responds to TNF levels by regulating RELA transcriptional activity.
- HSP90B1: symbol S_90; initial 0; levels 0-1. Heat shock protein 90kDa beta (Grp94), member 1 Gene ID: 7184 Gene: HSP90B1 UniProt ID: P14625 HSP90B1 is a molecular chaperone that processes and transports secreted proteins, aids in endoplasmic reticulum associated degradation, and has ATPase activity.
- BMI1: symbol S_91; initial 0; levels 0-1. BMI1 polycomb ring finger oncogene Gene ID: 648 Gene: BMI1 UniProt ID: P35226 BMI1 is a part of the polycomb group multiprotein PRC1 complex. This complex is needed to maintain the repressive state of many genes, including Hox genes, via chromatin remodeling and histone modification. This complex mediates the monoubiquitination of histone H2A 'Lys-119'.

Logical rules
- TCF3: level 1 if S_1 = 1; otherwise 0
   inputs: TCF3 (activates)
   TCF3 activates TCF3.
- PTCH1: level 1 if S_53 = 1; otherwise 0
   inputs: FGFR1 (activates)
   FGFR1 activates PTCH1.
- CREM: level 1 if S_3 = 1; otherwise 0
   inputs: CREM (activates)
   CREM activates CREM.
- PRKCA: level 1 if S_61 = 1 and S_27 = 1; otherwise 0
   inputs: TGFBR3 (activates), AKAP12 (activates)
   TGFBR3 with AKAP12 activates PRKCA.
- HSP90AA1: level 1 if S_5 = 1; otherwise 0
   inputs: HSP90AA1 (activates)
   HSP90AA1 activates HSP90AA1.
- HIST2H2AA3: level 1 if not (S_68 = 1); otherwise 0
   inputs: HDAC9 (inhibits)
   HDAC9 inhibits HIST2H2AA3.
- AICDA: level 1 if S_5 = 1 or S_84 = 1 and S_5 = 1 and not (S_41 = 1); otherwise 0
   inputs: HSP90AA1 (activates), CD79A (inhibits), CD27 (activates)
   HSP90AA1 activates AICDA. CD27 activates AICDA when HSP90AA1 is active. CD79A is a negative regulator of CD79A.
- NFE2L2: level 1 if S_51 = 1 and not (S_62 = 1); otherwise 0
   inputs: GSK3B (inhibits), TNF (activates)
   GSK3B inhibits NFE2L2. TNF activates NFE2L2.
- CASP3: level 1 if S_51 = 1 and not (S_73 = 1) and not (S_77 = 1); otherwise 0
   inputs: TNF (activates), IGF1R (inhibits), CTSB (inhibits)
   TNF activates CASP3 with CTSB and IGF1R are inactive.
- AKT3: level 1 if S_73 = 1 and not (S_56 = 1); otherwise 0
   inputs: PTEN (inhibits), IGF1R (activates)
   IGF1R activates AKT3 when PTEN is inactive.
- EZH2: level 1 if S_60 = 1 and not (S_68 = 1) or not (S_68 = 1 or S_60 = 1); otherwise 0
   inputs: HDAC9 (inhibits), EED (activates)
   HDAC9 inhibits EZH2. EED activates EZH2.
- FRK: level 1 if S_12 = 1; otherwise 0
   inputs: FRK (activates)
   FRK activates FRK.
- IFNGR2: level 1 if S_51 = 1; otherwise 0
   inputs: TNF (activates)
   TNF activates IFNGR2.
- SKI: level 1 if S_14 = 1; otherwise 0
   inputs: SKI (activates)
   SKI activates SKI.
- CCL5: level 1 if S_13 = 1 and not (S_57 = 1); otherwise 0
   inputs: IFNGR2 (activates), FOS (inhibits)
   IFNGR2 iactivates CCL5 when FOS is inactive.
- CHST2: level 1 if S_16 = 1; otherwise 0
   inputs: CHST2 (activates)
   CHST2 activates CHST2.
- PCNA: level 1 if S_83 = 1 and S_5 = 1 and not (S_76 = 1); otherwise 0
   inputs: CSDA (activates), RFC5 (inhibits), HSP90AA1 (activates)
   RFC5 inhibits PCNA. CSDA with HSP90AA1 activates PCNA.
- JAK1: level 1 if S_13 = 1 and S_66 = 1 and S_50 = 1 and not (S_68 = 1); otherwise 0
   inputs: HDAC9 (inhibits), IFNGR2 (activates), IL7 (activates), IL10RA (activates)
   IFNGR2 with IL10RA and IL7 activates JAK1. HDAC9 inhibits JAK1.
- SELP: level 1 if S_71 = 1 and S_51 = 1; otherwise 0
   inputs: MGAT5 (activates), TNF (activates)
   MGAT5 with TNF activates SELP.
- CD69: level 1 if S_51 = 1 and S_74 = 1; otherwise 0
   inputs: TNF (activates), CD81 (activates)
   TNF with CD81 activates CD69.
- MYLK: level 1 if S_51 = 1; otherwise 0
   inputs: TNF (activates)
   TNF activates MYLK.
- CCND2: level 1 if S_59 = 1 and not (S_56 = 1); otherwise 0
   inputs: ANXA2 (activates), PTEN (inhibits)
   ANXA2 activates CCND2 when PTEN is inactive.
- PLD1: level 1 if S_4 = 1 and S_49 = 1; otherwise 0
   inputs: APP (activates), PRKCA (activates)
   PRKCA with APP activates PLD1.
- LPL: level 1 if S_57 = 1 and not (S_51 = 1); otherwise 0
   inputs: TNF (inhibits), FOS (activates)
   TNF inhibits LPL. FOS activates LPL.
- RUNX3: level 1 if not (S_11 = 1); otherwise 0
   inputs: EZH2 (inhibits)
   EZH2 inhibits RUNX3.
- TNFRSF1B: level 1 if S_26 = 1; otherwise 0
   inputs: TNFRSF1B (activates)
   TNFRSF1B activates TNFRSF1B.
- AKAP12: level 1 if S_51 = 1; otherwise 0
   inputs: TNF (activates)
   TNF activates AKAP12.
- MAP2K6: level 1 if S_15 = 1; otherwise 0
   inputs: CCL5 (activates)
   CCL5 activates MAP2K6.
- SIAH1: level 1 if S_29 = 1; otherwise 0
   inputs: SIAH1 (activates)
   SIAH1 activates SIAH1.
- LIG1: level 1 if S_17 = 1; otherwise 0
   inputs: PCNA (activates)
   PCNA activates LIG1.
- NCOR2: level 1 if S_51 = 1; otherwise 0
   inputs: TNF (activates)
   TNF activates NCOR2.
- HIST1H3H: level 1 if not (S_6 = 1); otherwise 0
   inputs: HIST2H2AA3 (inhibits)
   HIST2H2AA3 inhibits HIST1H3H.
- CAV1: level 1 if S_4 = 1 or S_61 = 1 and S_4 = 1; otherwise 0
   inputs: PRKCA (activates), TGFBR3 (activates)
   PRKCA or TGFBR3 with PRKCA activates CAV1.
- MARCKS: level 1 if not (S_4 = 1); otherwise 0
   inputs: PRKCA (inhibits)
   PRKCA inhibits MARCKS.
- CD74: level 1 if S_35 = 1; otherwise 0
   inputs: CD74 (activates)
   CD74 activates CD74.
- ILK: level 1 if not (S_57 = 1); otherwise 0
   inputs: FOS (inhibits)
   FOS inhibits ILK.
- PAX3: level 1 if S_2 = 1 and not (S_61 = 1); otherwise 0
   inputs: PTCH1 (activates), TGFBR3 (inhibits)
   PTCH1 activates PAX3. TGRBR3 inhibits PAX3.
- AFF1: level 1 if not (S_29 = 1); otherwise 0
   inputs: SIAH1 (inhibits)
   SIAH1 inhibits AFF1.
- OGT: level 1 if S_73 = 1; otherwise 0
   inputs: IGF1R (activates)
   IGR1R activates OGT.
- VDR: level 1 if S_4 = 1 and not (S_31 = 1); otherwise 0
   inputs: NCOR2 (inhibits), PRKCA (activates)
   PRKCA activates VDR when NCOR2 is inactive.
- CD79A: level 1 if S_1 = 1 and S_52 = 1; otherwise 0
   inputs: TCF3 (activates), CD86 (activates)
   TCF3 with CD86 activates CD79A.
- EGR1: level 1 if S_45 = 1 and S_65 = 1 and S_61 = 1 and not (S_68 = 1 or S_64 = 1); otherwise 0
   inputs: HDAC9 (inhibits), CNR1 (activates), NAB1 (inhibits), AEBP1 (activates), TGFBR3 (activates)
   CNR1 in conjunction with AEBP1 and TGFBR3 activates EGR1. HDAC9 inhibitS EGR1. NAB1 inhibits EGR1.
- ADM: level 1 if S_5 = 1 or S_51 = 1 and S_5 = 1; otherwise 0
   inputs: HSP90AA1 (activates), TNF (activates)
   HSP90AA1 or TNF in conjunction with HSP0AA1 activates ADM.
- INPP5D: level 1 if S_61 = 1 or S_73 = 1 and S_61 = 1; otherwise 0
   inputs: IGF1R (activates), TGFBR3 (activates)
   TGFBR3 or IGF1R with TGFBR3 activates INPP5D.
- CNR1: level 1 if S_45 = 1; otherwise 0
   inputs: CNR1 (activates)
   CNR1 activates CNR1.
- SELL: level 1 if S_16 = 1 and S_13 = 1; otherwise 0
   inputs: IFNGR2 (activates), CHST2 (activates)
   CHST2 with IFNGR2 activates SELL.
- CD63: level 1 if S_19 = 1; otherwise 0
   inputs: SELP (activates)
   SELP activates CD63.
- MAP4K4: level 1 if S_51 = 1; otherwise 0
   inputs: TNF (activates)
   TNF activates MAP4K4.
- APP: level 1 if S_80 = 1 and S_13 = 1 and S_51 = 1 and not (S_35 = 1) or S_13 = 1 and S_51 = 1 or S_80 = 1 and not (S_35 = 1); otherwise 0
   inputs: IFNGR2 (activates), FYN (activates), TNF (activates), CD74 (inhibits)
   FYN with TNF and IFNGR2, FYN, or IFNGR2 with TNF activates APP. CD74 inhibits APP.
- IL10RA: level 1 if S_50 = 1; otherwise 0
   inputs: IL10RA (activates)
   IL10RA activates IL10RA.
- TNF: level 1 if S_24 = 1; otherwise 0
   inputs: LPL (activates)
   LPL activates TNF.
- CD86: level 1 if not (S_26 = 1); otherwise 0
   inputs: TNFRSF1B (inhibits)
   TNFRSF1B inhibits CD86.
- FGFR1: level 1 if S_53 = 1; otherwise 0
   inputs: FGFR1 (activates)
   FGFR1 activates FGFR1.
- FCER2: level 1 if S_67 = 1; otherwise 0
   inputs: NOTCH2 (activates)
   NOTCH2 activates FCER2.
- CD70: level 1 if S_51 = 1; otherwise 0
   inputs: TNF (activates)
   TNF activates CD70.
- PTEN: level 1 if S_42 = 1 and S_75 = 1 and S_36 = 1 and S_12 = 1 and S_91 = 1 and S_44 = 1 and not (S_91 = 1 or S_61 = 1 or S_65 = 1) or S_12 = 1 and S_13 = 1 and S_75 = 1 and S_36 = 1 and S_91 = 1 and S_42 = 1 and S_44 = 1 and S_51 = 1 and not (S_43 = 1 or S_91 = 1 or S_61 = 1 or S_65 = 1 or S_70 = 1); otherwise 0
   inputs: IFNGR2 (activates), RRM1 (activates), ADM (inhibits), ILK (activates), AEBP1 (inhibits), FRK (activates), BMI1 (dual effect), EGR1 (activates), INPP5D (activates), TNF (activates), CSNK2A2 (inhibits), TGFBR3 (inhibits)
   FRK in conjunction with ILK, BMI1, IFNGR2, RRM1, TNF, INPP5D, and EGR1 activates PTEN. TGFBR3, ADM, AEBP1, BMI1, and CSNK2A2 are negative regulators for PTEN. EGR1 in conjunction with INPP5D, RRM1, ILK, BMI1, and FRK activates PTEN.
- FOS: level 1 if S_43 = 1 and S_63 = 1 and S_51 = 1 and S_28 = 1 and not (S_18 = 1) or S_45 = 1 and S_43 = 1 and S_17 = 1 and S_63 = 1 and S_51 = 1 and S_28 = 1 and not (S_3 = 1 or S_18 = 1); otherwise 0
   inputs: CREM (inhibits), CNR1 (activates), ADM (activates), PCNA (activates), LMNA (activates), TNF (activates), MAP2K6 (activates), JAK1 (inhibits)
   CREM or JAK1 inhibits FOS. ADM in conjunction with LMNA, MAP2K6, and TNF activate FOS. CNR1 in conjunction with LMNA, MAP2K6, PCNA, ADM, and TNF activate FOS.
- APOBEC3G: level 1 if S_13 = 1 and not (S_85 = 1) or not (S_13 = 1 or S_85 = 1); otherwise 0
   inputs: IFNGR2 (activates), CUL5 (inhibits)
   CUL5 or IFNGR2 with CUL5 inhibits APOBEC3G.
- ANXA2: level 1 if S_59 = 1; otherwise 0
   inputs: ANXA2 (activates)
   ANXA2 activates ANXA2.
- EED: level 1 if S_60 = 1; otherwise 0
   inputs: EED (activates)
   EED activates EED.
- TGFBR3: level 1 if S_61 = 1; otherwise 0
   inputs: TGFBR3 (activates)
   TGFBR3 activates TGFBR3.
- GSK3B: level 1 if S_62 = 1; otherwise 0
   inputs: GSK3B (activates)
   GSK3B activates GSK3B.
- LMNA: level 1 if S_63 = 1; otherwise 0
   inputs: LMNA (activates)
   LMNA activates LMNA.
- NAB1: level 1 if S_42 = 1; otherwise 0
   inputs: EGR1 (activates)
   EGR1 activates NAB1.
- AEBP1: level 1 if S_61 = 1; otherwise 0
   inputs: TGFBR3 (activates)
   TGFBR3 activates AEBP1.
- IL7: level 1 if S_51 = 1 or S_13 = 1 and S_51 = 1; otherwise 0
   inputs: IFNGR2 (activates), TNF (activates)
   TNF or IFNGR2 with TNF activates IL7.
- NOTCH2: level 1 if S_51 = 1; otherwise 0
   inputs: TNF (activates)
   TNF activates NOTCH2.
- HDAC9: level 1 if S_31 = 1 and not (S_14 = 1); otherwise 0
   inputs: NCOR2 (activates), SKI (inhibits)
   NCOR2 activates HDAC9. SKI inhibits HDAC9.
- BLNK: level 1 if S_41 = 1; otherwise 0
   inputs: CD79A (activates)
   CD79A activates BLNK.
- CSNK2A2: level 1 if S_70 = 1; otherwise 0
   inputs: CSNK2A2 (activates)
   CSNK2A2 activates CSNK2A2.
- MGAT5: level 1 if not (S_88 = 1); otherwise 0
   inputs: LGALS1 (inhibits)
   LGALS1 inhibits MGAT5.
- MYL9: level 1 if S_21 = 1; otherwise 0
   inputs: MYLK (activates)
   MYLK activates MYL9.
- IGF1R: level 1 if S_42 = 1 and S_33 = 1; otherwise 0
   inputs: EGR1 (activates), CAV1 (activates)
   EGR1 with CAV1 activates IGF1R.
- CD81: level 1 if S_74 = 1; otherwise 0
   inputs: CD81 (activates)
   CD81 activates CD81.
- RRM1: level 1 if S_75 = 1; otherwise 0
   inputs: RRM1 (activates)
   RRM1 activates RRM1.
- RFC5: level 1 if S_76 = 1; otherwise 0
   inputs: RFC5 (activates)
   RFC5 activates RFC5.
- CTSB: level 1 if S_33 = 1; otherwise 0
   inputs: CAV1 (activates)
   CAV1 activates CTSB.
- APLP2: level 1 if S_49 = 1; otherwise 0
   inputs: APP (activates)
   APP activates APLP2.
- H2AFX: level 1 if S_9 = 1; otherwise 0
   inputs: CASP3 (activates)
   CASP3 activates H2AFX.
- FYN: level 1 if S_80 = 1; otherwise 0
   inputs: FYN (activates)
   FNY activates FYN.
- MIF: level 1 if S_35 = 1 and S_13 = 1 and S_51 = 1; otherwise 0
   inputs: IFNGR2 (activates), TNF (activates), CD74 (activates)
   CD74 with IFNGR2 and TNF activates MIF.
- PRF1: level 1 if S_51 = 1 and S_25 = 1 or S_25 = 1; otherwise 0
   inputs: RUNX3 (activates), TNF (activates)
   RUNX3 or TNF with RUNX3 activates PRF1.
- CSDA: level 1 if S_83 = 1; otherwise 0
   inputs: CSDA (activates)
   CSDA activates CSDA.
- CD27: level 1 if not (S_82 = 1); otherwise 0
   inputs: PRF1 (inhibits)
   PRF1 inhibits CD27.
- CUL5: level 1 if S_85 = 1; otherwise 0
   inputs: CUL5 (activates)
   CUL5 activates CUL5.
- ALOX5: level 1 if S_42 = 1 or S_61 = 1 and S_42 = 1; otherwise 0
   inputs: EGR1 (activates), TGFBR3 (activates)
   EGR1 or TGFBR3 with EGR1 activates ALOX5.
- DPP4: level 1 if S_51 = 1; otherwise 0
   inputs: TNF (activates)
   TNF activates DPP4.
- LGALS1: level 1 if S_61 = 1; otherwise 0
   inputs: TGFBR3 (activates)
   TGFBR3 activates LGALS1.
- RPS6KA5: level 1 if S_51 = 1; otherwise 0
   inputs: TNF (activates)
   TNF activates RPS6KA5.
- HSP90B1: level 1 if not (S_13 = 1); otherwise 0
   inputs: IFNGR2 (inhibits)
   IFNGR2 inhibits HSP90B1.
- BMI1: level 1 if S_91 = 1; otherwise 0
   inputs: BMI1 (activates)
   BMI1 activates BMI1.